Reaction: zealexin B1 + a reduced two electron carrier = zealexin A1 + Acceptor
Not balanced or not checked.
Compounds:
- zealexin B1 (MNXM22483; metacycM:CPD-13572), C15H19O2, charge -1, SMILES CC1(C)CCC=C(C2=CC=C(C(=O)[O-])CC2)C1
- a reduced two electron carrier (MNXM36; metacycM:Donor-H2), H4*, charge 0, SMILES [H][*]([H])([H])[H]
- zealexin A1 (MNXM7886; chebi:141852), C15H21O2, charge -1, SMILES CC1(C)CCC=C([C@@H]2CC=C(C(=O)[O-])CC2)C1
- Acceptor (MNXM8975; keggC:C00028)

The same reaction in each source database:
- MetaCyc: zealexin A1 + an oxidized electron carrier => zealexin B1 + a reduced two electron carrier
- ModelSEED: Acceptor + 4-(5,5-dimethylcyclohex-1-en-1-yl)-cyclohex-1-ene-1-carboxylic acid = 4-(5,5-dimethylcyclohex-1-en-1-yl)cyclohexa-1,3-diene-1-carboxylic acid + Donor-H2

Names: RXN-12608.c

Source identifiers: MetaCyc RXN-12608, ModelSEED rxn23041
MetaNetX MNXR117660
